pinobanksin biosynthesis (MetaCyc pathway)

4 reactions in ModelSEED biochemistry, ordered through shared intermediates.

1. 3 H+ + 3 Malonyl-CoA + Cinnamoyl-CoA => 4 CoA + 3 CO2 + Pinocembrin chalcone
  malonyl-CoA:cinnamoyl-CoA malonyltransferase (cyclizing), rxn07777; EC 2.3.1.-, 2.3.1.74
2. Pinocembrin chalcone => Pinocembrin
  flavanone lyase (decyclizing), rxn07780; EC 5.5.1.6
3. O2 + 2-Oxoglutarate + Pinocembrin => CO2 + Succinate + Pinobanksin
  flavanone,2-oxoglutarate:oxygen oxidoreductase (3-hydroxylating), rxn07783; EC 1.14.11.9
4. S-Adenosyl-L-methionine + Pinocembrin <=> S-Adenosyl-homocysteine + H+ + Pinostrobin
  RXN-7689.c, rxn24379

Classes: Flavonol Biosynthesis; Flavonoid Biosynthesis; Phenylpropanoid Derivative Biosynthesis; Secondary Metabolite Biosynthesis